EC 1.11.2.7: torosachrysone-coupling peroxygenase

Reaction catalysed:
- 2 (R)-torosachrysone + H2O2 = phlegmacin + 2 H2O + H(+)
Comments:
- The enzyme, characterized from the mushroom Calonarius odorifer, catalyzes the regioselective coupling of two molecules of the phenolic compound (R)-torosachrysone at the corresponding C7 and C10' positions, forming the 7,10'-coupled dimeric product (phlegmacin).
- The enzyme produces both atropisomers of the product.
Class: Oxidoreductases (EC 1.-.-.-) > Acting on a peroxide as acceptor (EC 1.11.-.-) > With H2O2 as acceptor, one oxygen atom of which is incorporated into the product (EC 1.11.2.-)
Rhea reactions: 2 (R)-torosachrysone + H2O2 = phlegmacin + 2 H2O + H(+) (RHEA:84483)
Cofactors recorded on its proteins: heme b (1)
Pathways recorded on its proteins:
- Secondary metabolite biosynthesis (1)

Swiss-Prot proteins (1 in 1 organisms):
- Calonarius odorifer (Mushroom) (Cortinarius odorifer): UPO1 (P0DYC0)
